Reaction: Receptor + Ceruloplasmin <-> Receptor-ligand complex (SABIO-RK)

Gallus gallus: enzyme. Source: Specific receptor for ceruloplasmin in membrane fragments from aortic and heart tissues (PMID 6320863).
  - Ceruloplasmin + Receptor => Receptor-ligand complex; tissue aorta
  - Receptor + Ceruloplasmin => Receptor-ligand complex; tissue heart